Isofucosterol (cpd05723) in ModelSEED biochemistry

formula C29H48O, charge 0, mass 412.0

Formed in:
- 2 H+ + 5-Dehydroavenasterol <=> Isofucosterol (rxn07318, EC 1.3.1.21)
Consumed in:
- NADPH + H+ + Isofucosterol <=> NADP + Sitosterol (rxn07319, EC 1.3.1.72)